ebselen
Ovis aries, Comparative Toxicogenomics Database, MeSH C042986

Ebselen results in decreased activity of protein:
- PTGS1 (PMID 7590103)
